Bacteriolytic enzyme
Organism: Homo sapiens
Source: UniProt keyword, keyword

Members (3):
1. LYZ, LYZL6, PLA2G2A